# TsrR regulon

Organism: Shewanella pealeana ATCC 700345
Source: RegPrecise 3
Regulator type: Transcription factor
Size: 25 genes in 3 operons
Method: comparative genomics reconstruction; positions are relative to the first gene's start codon

Regulated operons:
- tsrA-tsrB-tsrC-tsrD-tsrE-tsrF-tsrG-tsrH-tsrI-tsrY-tsrR. Sites: CTTTTTTGCGATTTAAAAAACG at -289 (score 5.4); TGATTTTTATATCTAAAAAGAT at -259 (score 6). Genes: tsrA (Spea_0503): Predicted thiosulfate respiratory reductase, cytochrome c-552/4 subunit TsrA; tsrB (Spea_0504): Predicted thiosulfate respiratory reductase, rhodanese domain protein TsrB; tsrC (Spea_0505): Predicted thiosulfate respiratory reductase maturation protein TsrC, peptidyl-prolyl cis-trans isomerase; tsrD (Spea_0506): Predicted thiosulfate respiratory reductase maturation protein TsrD, cytochrome c-type heme lyase; tsrE (Spea_0507): Predicted thiosulfate respiratory reductase, 4Fe-4S protein TsrE; tsrF (Spea_0508): Predicted thiosulfate respiratory reductase, integral transmembrane protein TsrF; tsrG (Spea_0509): Predicted thiosulfate respiratory reductase maturation protein, outer-membrane lipoprotein TsrG; tsrH (Spea_0510): Predicted thiosulfate respiratory reductase maturation protein TsrH; tsrI (Spea_0511): Predicted thiosulfate respiratory reductasematuration protein TsrI (ATPase); tsrY (Spea_0512): Predicted thiosulfate respiratory reductase maturation transmembrane protein TsrJ; tsrR (Spea_0513): Predicted transcriptional regulator, winged HTH domain.
- tsrA-tsrB-tsrC-tsrD-tsrE-tsrF-tsrG-tsrH-tsrI-tsrY-tsrR. Sites: GTCTTTTTAGATATCAAAAAAT at -264 (score 6.3); CTTTTTAGATATCAAAAAATGC at -262 (score 4.8). Genes: tsrA (Spea_0479): Predicted thiosulfate respiratory reductase, cytochrome c-552/4 subunit TsrA; tsrB (Spea_0480): Predicted thiosulfate respiratory reductase, rhodanese domain protein TsrB; tsrC (Spea_0481): Predicted thiosulfate respiratory reductase maturation protein TsrC, peptidyl-prolyl cis-trans isomerase; tsrD (Spea_0482): Predicted thiosulfate respiratory reductase maturation protein TsrD, cytochrome c-type heme lyase; tsrE (Spea_0483): Predicted thiosulfate respiratory reductase, 4Fe-4S protein TsrE; tsrF (Spea_0484): Predicted thiosulfate respiratory reductase, integral transmembrane protein TsrF; tsrG (Spea_0485): Predicted thiosulfate respiratory reductase maturation protein, outer-membrane lipoprotein TsrG; tsrH (Spea_0486): Predicted thiosulfate respiratory reductase maturation protein TsrH; tsrI (Spea_0487): Predicted thiosulfate respiratory reductasematuration protein TsrI (ATPase); tsrY (Spea_0488): Predicted thiosulfate respiratory reductase maturation transmembrane protein TsrJ; tsrR (Spea_0489): Predicted transcriptional regulator, winged HTH domain.
- ccmF-2-ccmL-ccmH. Sites: GCATTTTTTGATATCTAAAAAG at -316 (score 4.8); ATTTTTTGATATCTAAAAAGAC at -314 (score 6.3). Genes: ccmF-2 (Spea_0478): Cytochrome c heme lyase subunit CcmF; ccmL (Spea_0477): Cytochrome c heme lyase subunit CcmL; ccmH (Spea_0476): Thioredoxin.

Biological process: Thiosulfate reduction
Effector: Thiosulfate
Regulator family: [Other]
Regulator locus tag: Spea_0489, Spea_0513
Regulog: TsrR - Shewanellaceae
